MNXR165356: unspecific monooxygenase

Reaction: diclofenac + a reduced flavin + O2 = 4'-hydroxydiclofenac + an oxidized flavin + H2O
Not balanced or not checked.
EC numbers: 1.14.14.1 (unspecific monooxygenase)

The same reaction in each source database:
- MetaCyc RXN66-599: diclofenac + a reduced [NADPH-hemoprotein reductase] + dioxygen + H+ => 4'-hydroxydiclofenac + an oxidized [NADPH-hemoprotein reductase] + H2O
